DUSP22
Organism: Homo sapiens
Identifier: Q9NRW4
Protein name: Dual specificity protein phosphatase 22

Regulation collected from pathway and interaction resources:
- MAP2K4 (Dual specificity mitogen-activated protein kinase kinase 4) acts on DUSP22 [HPRD, PhosphoPoint; PMID 11346645]
- MAP2K7 (Dual specificity mitogen-activated protein kinase kinase 7) acts on DUSP22 [HPRD, PhosphoPoint; PMID 12138158]
- MAPK14 (Mitogen-activated protein kinase 14) acts on DUSP22 [HPRD, PhosphoPoint; PMID 11346645]
- MAPK8 (Mitogen-activated protein kinase 8) acts on DUSP22 [HPRD, PhosphoPoint; PMID 12138158]
- FOXP3 (Forkhead box protein P3) regulates transcription of DUSP22 [HTRIdb; PMID 20554955]

Intercellular roles and location: intracellular
SignaLink pathways: Receptor tyrosine kinase